Flavin-mediated dual oxidation controls an enzymatic Favorskii-type rearrangement
Flavin-mediated dual oxidation controls an enzymatic Favorskii-type rearrangement. Robin Teufel, et al. Nature. 2013 Nov 28;503(7477):552-556. PMC3844076, F1

The ACP EncC is primed with benzoate by ligase EncN, followed by seven iterative type II polyketide synthase (EncAB)-catalyzed elongation steps by decarboxylative Claisen condensations with malonyl-CoA. The ketoreductase EncD likely forms the (R)-7-hydroxyl during elongation. The linear (R)-C7,O4-dihydrooctaketide (3) can cyclize to various wailupemycins (e.g., G and F), while in the presence of EncM is preferentially converted into desmethyl-5-deoxyenterocin (2). Final pathway steps leading to enterocin (1) are catalyzed by EncR and EncK. EncM catalysis (blue box) involves C4 dual oxidation (see ) and a Favorskii-type rearrangement, followed by aldol-condensations and heterocycle formation (dashed lines). Functional studies of EncM were conducted with the substrate analog 4.
